Category: FGFR;Kinase
Organism: Homo sapiens
Source: Surfaceome, subclasses

Members (4):
FGFR1, FGFR2, FGFR3, FGFR4